Equation: P(1),P(4)-bis(5'-adenosyl) tetraphosphate + H2O = 2 ADP + 2 H(+)
Left side:
- P(1),P(4)-bis(5'-adenosyl) tetraphosphate [P1,P4-bis(5'-adenosyl) tetraphosphate(4−)]: CHEBI:58141; formula C20H24N10O19P4, charge -4; SMILES Nc1ncnc2c1ncn2[C@@H]1O[C@H](COP(=O)([O-])OP(=O)([O-])OP(=O)([O-])OP(=O)([O-])OC[C@H]2O[C@@H](n3cnc4c(N)ncnc43)[C@H](O)[C@@H]2O)[C@@H](O)[C@H]1O
- H2O [water]: CHEBI:15377; formula H2O, charge 0; SMILES O
Right side:
- 2 x ADP [ADP(3−)]: CHEBI:456216; formula C10H12N5O10P2, charge -3; SMILES Nc1ncnc2c1ncn2[C@@H]1O[C@H](COP(=O)([O-])OP(=O)([O-])[O-])[C@@H](O)[C@H]1O
- 2 x H(+) [hydron]: CHEBI:15378; formula H, charge 1; SMILES [H+]
Reaction SMILES (left to right): NC1=NC=NC2=C1N=CN2[C@@H]1O[C@H](COP(=O)([O-])OP(=O)([O-])OP(=O)([O-])OP(=O)([O-])OC[C@H]2O[C@@H](N3C=NC4=C3N=CN=C4N)[C@H](O)[C@@H]2O)[C@@H](O)[C@H]1O.[H]O[H]>>NC1=NC=NC2=C1N=CN2[C@@H]1O[C@H](COP(=O)([O-])OP(=O)([O-])[O-])[C@@H](O)[C@H]1O.NC1=NC=NC2=C1N=CN2[C@@H]1O[C@H](COP(=O)([O-])OP(=O)([O-])[O-])[C@@H](O)[C@H]1O.[H+].[H+]
Status: approved, chemically balanced.

Enzymes curated in Swiss-Prot (203 proteins, 203 organisms):
- Escherichia coli (strain K12): apaH (P05637; experimental; PMID:6317672)
- Staphylococcus aureus (strain NCTC 8325 / PS 47): yqeK (Q2G297; experimental; PMID:32152217)
- Acidovorax ebreus (strain TPSY) (Diaphorobacter sp. (strain TPSY)): apaH (B9MFH8; by sequence model)
- Acidovorax sp. (strain JS42): apaH (A1W551; by sequence model)
- Actinobacillus pleuropneumoniae serotype 3 (strain JL03): apaH (B0BP40; by sequence model)
- Actinobacillus pleuropneumoniae serotype 5b (strain L20): apaH (A3N0C2; by sequence model)
- Actinobacillus pleuropneumoniae serotype 7 (strain AP76): apaH (B3GXJ7; by sequence model)
- Actinobacillus succinogenes (strain ATCC 55618 / DSM 22257 / CCUG 43843 / 130Z): apaH (A6VMA9; by sequence model)
- Aeromonas hydrophila subsp. hydrophila (strain ATCC 7966 / DSM 30187 / BCRC 13018 / CCUG 14551 / JCM 1027 / KCTC 2358 / NCIMB 9240 / NCTC 8049): apaH (A0KGT6; by sequence model)
- Aeromonas salmonicida (strain A449): apaH (A4SR08; by sequence model)
- Aggregatibacter actinomycetemcomitans (Actinobacillus actinomycetemcomitans) (Haemophilus actinomycetemcomitans): apaH (O52655)
- Aliivibrio fischeri (strain ATCC 700601 / ES114) (Vibrio fischeri): apaH (Q5E866; by sequence model)
- Aliivibrio fischeri (strain MJ11) (Vibrio fischeri): apaH (B5FGG4; by sequence model)
- Aliivibrio salmonicida (strain LFI1238) (Vibrio salmonicida (strain LFI1238)): apaH (B6EL47; by sequence model)
- Alkalilimnicola ehrlichii (strain ATCC BAA-1101 / DSM 17681 / MLHE-1): apaH (Q0AC59; by sequence model)
- Aromatoleum aromaticum (strain DSM 19018 / LMG 30748 / EbN1) (Azoarcus sp. (strain EbN1)): apaH (Q5P6P9; by sequence model)
- Azotobacter vinelandii (strain DJ / ATCC BAA-1303): apaH (C1DIX1; by sequence model)
- Bacillus subtilis (strain 168): yqeK (P54456; by similarity)
- Baumannia cicadellinicola subsp. Homalodisca coagulata: apaH (Q1LSS3; by sequence model)
- Bordetella bronchiseptica (strain ATCC BAA-588 / NCTC 13252 / RB50) (Alcaligenes bronchisepticus): apaH (Q7WF80; by sequence model)
- Bordetella parapertussis (strain 12822 / ATCC BAA-587 / NCTC 13253): apaH (Q7W3V0; by sequence model)
- Bordetella pertussis (strain Tohama I / ATCC BAA-589 / NCTC 13251): apaH (Q7W041; by sequence model)
- Bordetella petrii (strain ATCC BAA-461 / DSM 12804 / CCUG 43448 / CIP 107267 / Se-1111R): apaH (A9I1T6; by sequence model)
- Buchnera aphidicola subsp. Acyrthosiphon pisum (strain 5A): apaH (B8D8U3; by sequence model)
- Buchnera aphidicola subsp. Acyrthosiphon pisum (strain APS) (Acyrthosiphon pisum symbiotic bacterium): apaH (P57242)
- Buchnera aphidicola subsp. Acyrthosiphon pisum (strain Tuc7): apaH (B8D747; by sequence model)
- Buchnera aphidicola subsp. Baizongia pistaciae (strain Bp): apaH (Q89AV3; by sequence model)
- Buchnera aphidicola subsp. Schizaphis graminum (strain Sg): apaH (Q8K9Z9)
- Burkholderia mallei (strain ATCC 23344): apaH (Q9AEV8; by sequence model)
- Burkholderia mallei (strain NCTC 10229): apaH (A2S9T5; by sequence model)
- Burkholderia mallei (strain NCTC 10247): apaH (A3MMA4; by sequence model)
- Burkholderia mallei (strain SAVP1): apaH (A1V209; by sequence model)
- Burkholderia pseudomallei (strain 1026b): apaH (I1WGA2; by sequence model)
- Burkholderia pseudomallei (strain 1106a): apaH (A3NYF9; by sequence model)
- Burkholderia pseudomallei (strain 1710b): apaH (Q3JPG7; by sequence model)
- Burkholderia pseudomallei (strain 668): apaH (A3NCP7; by sequence model)
- Burkholderia pseudomallei (strain K96243): apaH (P0DMK2)
- Burkholderia thailandensis (strain ATCC 700388 / DSM 13276 / CCUG 48851 / CIP 106301 / E264): apaH (Q2SYI5; by sequence model)
- Cellvibrio japonicus (strain Ueda107) (Pseudomonas fluorescens subsp. cellulosa): apaH (B3PKV6; by sequence model)
- Chromobacterium violaceum (strain ATCC 12472 / DSM 30191 / JCM 1249 / CCUG 213 / NBRC 12614 / NCIMB 9131 / NCTC 9757 / MK): apaH (Q7NQS0; by sequence model)
- Chromohalobacter israelensis (strain ATCC BAA-138 / DSM 3043 / CIP 106854 / NCIMB 13768 / 1H11) (Chromohalobacter salexigens): apaH (Q1QZ29; by sequence model)
- Citrobacter koseri (strain ATCC BAA-895 / CDC 4225-83 / SGSC4696): apaH (A8ALQ2; by sequence model)
- Colwellia psychrerythraea (strain 34H / ATCC BAA-681) (Vibrio psychroerythus): apaH (Q47VJ7; by sequence model)
- Coxiella burnetii (strain CbuG_Q212) (Coxiella burnetii (strain Q212)): apaH (B6J3B1; by sequence model)
- Coxiella burnetii (strain CbuK_Q154) (Coxiella burnetii (strain Q154)): apaH (B6J646; by sequence model)
- Coxiella burnetii (strain Dugway 5J108-111): apaH (A9KH04; by sequence model)
- Coxiella burnetii (strain RSA 331 / Henzerling II): apaH (A9N9I1; by sequence model)
- Coxiella burnetii (strain RSA 493 / Nine Mile phase I): apaH (Q83AB7; by sequence model)
- Cronobacter sakazakii (strain ATCC BAA-894) (Enterobacter sakazakii): apaH (A7MIB2; by sequence model)
- Dechloromonas aromatica (strain RCB): apaH (Q478S1; by sequence model)
- Delftia acidovorans (strain DSM 14801 / SPH-1): apaH (A9BVD2; by sequence model)
- Ectopseudomonas mendocina (strain ymp) (Pseudomonas mendocina): apaH (A4XZJ6; by sequence model)
- Edwardsiella ictaluri (strain 93-146): apaH (C5B7N9; by sequence model)
- Enterobacter sp. (strain 638): apaH (A4W6F5; by sequence model)
- Erwinia tasmaniensis (strain DSM 17950 / CFBP 7177 / CIP 109463 / NCPPB 4357 / Et1/99): apaH (B2VGQ8; by sequence model)
- Escherichia coli (strain 55989 / EAEC): apaH (B7L4H2; by sequence model)
- Escherichia coli (strain ATCC 8739 / DSM 1576 / NBRC 3972 / NCIMB 8545 / WDCM 00012 / Crooks): apaH (B1IRC7; by sequence model)
- Escherichia coli (strain K12 / DH10B): apaH (B1XC50; by sequence model)
- Escherichia coli (strain K12 / MC4100 / BW2952): apaH (C4ZPX5; by sequence model)
- Escherichia coli (strain SE11): apaH (B6HZ30; by sequence model)
- Escherichia coli (strain SMS-3-5 / SECEC): apaH (B1LFY5; by sequence model)
- Escherichia coli (strain UTI89 / UPEC): apaH (Q1RGE8; by sequence model)
- Escherichia coli O127:H6 (strain E2348/69 / EPEC): apaH (B7UI97; by sequence model)
- Escherichia coli O139:H28 (strain E24377A / ETEC): apaH (A7ZHE2; by sequence model)
- Escherichia coli O157:H7: apaH (Q8XA15; by sequence model)
- Escherichia coli O157:H7 (strain EC4115 / EHEC): apaH (B5YZ87; by sequence model)
- Escherichia coli O17:K52:H18 (strain UMN026 / ExPEC): apaH (B7N7S4; by sequence model)
- Escherichia coli O1:K1 / APEC: apaH (A1A798; by sequence model)
- Escherichia coli O45:K1 (strain S88 / ExPEC): apaH (B7MAH4; by sequence model)
- Escherichia coli O6:H1 (strain CFT073 / ATCC 700928 / UPEC): apaH (Q8FL98; by sequence model)
- Escherichia coli O6:K15:H31 (strain 536 / UPEC): apaH (Q0TLT8; by sequence model)
- Escherichia coli O7:K1 (strain IAI39 / ExPEC): apaH (B7NHF5; by sequence model)
- Escherichia coli O8 (strain IAI1): apaH (B7M0E6; by sequence model)
- Escherichia coli O81 (strain ED1a): apaH (B7MNQ8; by sequence model)
- Escherichia coli O9:H4 (strain HS): apaH (A7ZW01; by sequence model)
- Escherichia fergusonii (strain ATCC 35469 / DSM 13698 / CCUG 18766 / IAM 14443 / JCM 21226 / LMG 7866 / NBRC 102419 / NCTC 12128 / CDC 0568-73): apaH (B7LVU3; by sequence model)
- Glaesserella parasuis serovar 5 (strain SH0165) (Haemophilus parasuis): apaH (B8F4P0; by sequence model)
- Haemophilus ducreyi (strain 35000HP / ATCC 700724): apaH (Q7VLX9; by sequence model)
- Haemophilus influenzae (strain 86-028NP): apaH (Q4QMZ7; by sequence model)
- Haemophilus influenzae (strain ATCC 51907 / DSM 11121 / KW20 / Rd): apaH (P44751)
- Haemophilus influenzae (strain PittEE): apaH (A5U9U1; by sequence model)
- Haemophilus influenzae (strain PittGG): apaH (A5UH58; by sequence model)
- Halalkalibacterium halodurans (strain ATCC BAA-125 / DSM 18197 / FERM 7344 / JCM 9153 / C-125) (Bacillus halodurans): BH1327 (Q9KD90; by similarity)
- Hamiltonella defensa subsp. Acyrthosiphon pisum (strain 5AT): apaH (C4K4K8; by sequence model)
- Herminiimonas arsenicoxydans: apaH (A4G8L5; by sequence model)
- Histophilus somni (strain 129Pt) (Haemophilus somnus): apaH (Q0I5C4; by sequence model)
- Histophilus somni (strain 2336) (Haemophilus somnus): apaH (B0URM8; by sequence model)
- Janthinobacterium sp. (strain Marseille) (Minibacterium massiliensis): apaH (A6T287; by sequence model)
- Klebsiella aerogenes (Enterobacter aerogenes): apaH (P27510)
- Klebsiella pneumoniae subsp. pneumoniae (strain ATCC 700721 / MGH 78578): apaH (A6T4I5; by sequence model)
- Klebsiella variicola (strain 342) (Klebsiella pneumoniae): apaH (B5Y1Z6; by sequence model)
- Legionella pneumophila (strain Corby): apaH (A5IIB8; by sequence model)
- Legionella pneumophila (strain Lens): apaH (Q5WSM5; by sequence model)
- Legionella pneumophila (strain Paris): apaH (Q5X0V3; by sequence model)
- Legionella pneumophila subsp. pneumophila (strain Philadelphia 1 / ATCC 33152 / DSM 7513): apaH (Q5ZRF6; by sequence model)
- Mannheimia succiniciproducens (strain KCTC 0769BP / MBEL55E): apaH (Q65UX2; by sequence model)
- Marinomonas sp. (strain MWYL1): apaH (A6VU51; by sequence model)
- Methylobacillus flagellatus (strain ATCC 51484 / DSM 6875 / VKM B-1610 / KT): apaH (Q1H450; by sequence model)
- Methylococcus capsulatus (strain ATCC 33009 / NCIMB 11132 / Bath): apaH (Q60CE9; by sequence model)
- Mycoplasmoides genitalium (strain ATCC 33530 / DSM 19775 / NCTC 10195 / G37) (Mycoplasma genitalium): MG240 (P47482; by similarity)
- Mycoplasmoides pneumoniae (strain ATCC 29342 / M129 / Subtype 1) (Mycoplasma pneumoniae): MPN_336 (P75442; by similarity)
- Neisseria gonorrhoeae (strain ATCC 700825 / FA 1090): apaH (Q5FA03; by sequence model)
- Neisseria gonorrhoeae (strain NCCP11945): apaH (B4RJQ3; by sequence model)
- Neisseria meningitidis serogroup A / serotype 4A (strain DSM 15465 / Z2491): apaH (Q9JVF4)
- Nitrosococcus oceani (strain ATCC 19707 / BCRC 17464 / JCM 30415 / NCIMB 11848 / C-107): apaH (Q3JBF6; by sequence model)
- Nitrosomonas europaea (strain ATCC 19718 / CIP 103999 / KCTC 2705 / NBRC 14298): apaH (Q82WQ0; by sequence model)
- Nitrosospira multiformis (strain ATCC 25196 / NCIMB 11849 / C 71): apaH (Q2YCK7; by sequence model)
- Paraburkholderia phymatum (strain DSM 17167 / CIP 108236 / LMG 21445 / STM815) (Burkholderia phymatum): apaH (B2JFC8; by sequence model)
- Paracidovorax citrulli (strain AAC00-1) (Acidovorax citrulli): apaH (A1TLA3; by sequence model)
- Pasteurella multocida (strain Pm70): apaH (P57922)
- Pectobacterium atrosepticum (strain SCRI 1043 / ATCC BAA-672) (Erwinia carotovora subsp. atroseptica): apaH (Q6D0D8; by sequence model)
- Pectobacterium carotovorum subsp. carotovorum (strain PC1): apaH (C6DEY8; by sequence model)
- Photobacterium profundum (strain SS9): apaH (Q6LV43; by sequence model)
- Photorhabdus laumondii subsp. laumondii (strain DSM 15139 / CIP 105565 / TT01) (Photorhabdus luminescens subsp. laumondii): apaH (Q7N8V9; by sequence model)
- Proteus mirabilis (strain HI4320): apaH (B4F2I4; by sequence model)
- Pseudomonas aeruginosa (strain ATCC 15692 / DSM 22644 / CIP 104116 / JCM 14847 / LMG 12228 / 1C / PRS 101 / PAO1): apaH (Q9I5U7)
- Pseudomonas aeruginosa (strain LESB58): apaH (B7V4H6; by sequence model)
- Pseudomonas aeruginosa (strain UCBPP-PA14): apaH (Q02TH3; by sequence model)
- Pseudomonas entomophila (strain DSM 28517 / CCUG 61470 / CECT 7985 / L48): apaH (Q1IG22; by sequence model)
- Pseudomonas fluorescens (strain ATCC BAA-477 / NRRL B-23932 / Pf-5): apaH (Q4K4X3; by sequence model)
- Pseudomonas fluorescens (strain Pf0-1): apaH (Q3K5T0; by sequence model)
- Pseudomonas fluorescens (strain SBW25): apaH (C3K329; by sequence model)
- Pseudomonas paraeruginosa (strain DSM 24068 / PA7) (Pseudomonas aeruginosa (strain PA7)): apaH (A6UZ94; by sequence model)
- Pseudomonas putida (strain ATCC 47054 / DSM 6125 / CFBP 8728 / NCIMB 11950 / KT2440): apaH (Q88QT8; by sequence model)
- Pseudomonas putida (strain ATCC 700007 / DSM 6899 / JCM 31910 / BCRC 17059 / LMG 24140 / F1): apaH (A5VXJ3; by sequence model)
- Pseudomonas putida (strain GB-1): apaH (B0KJ91; by sequence model)
- Pseudomonas putida (strain W619): apaH (B1JE09; by sequence model)
- Pseudomonas savastanoi pv. phaseolicola (strain 1448A / Race 6) (Pseudomonas syringae pv. phaseolicola (strain 1448A / Race 6)): apaH (Q48NT9; by sequence model)
- Pseudomonas syringae pv. syringae (strain B728a): apaH (Q4ZMG3; by sequence model)
- Pseudomonas syringae pv. tomato (strain ATCC BAA-871 / DC3000): apaH (Q88A48; by sequence model)
- Psychromonas ingrahamii (strain DSM 17664 / CCUG 51855 / 37): apaH (A1STS0; by sequence model)
- Ralstonia nicotianae (strain ATCC BAA-1114 / GMI1000) (Ralstonia solanacearum): apaH (Q8Y1K9)
- Saccharophagus degradans (strain 2-40 / ATCC 43961 / DSM 17024): apaH (Q21MT2; by sequence model)
- Salmonella agona (strain SL483): apaH (B5F769; by sequence model)
- Salmonella arizonae (strain ATCC BAA-731 / CDC346-86 / RSK2980): apaH (A9MQG4; by sequence model)
- Salmonella choleraesuis (strain SC-B67): apaH (Q57TH2; by sequence model)
- Salmonella dublin (strain CT_02021853): apaH (B5FI32; by sequence model)
- Salmonella enteritidis PT4 (strain P125109): apaH (B5R1S6; by sequence model)
- Salmonella gallinarum (strain 287/91 / NCTC 13346): apaH (B5RGC0; by sequence model)
- Salmonella heidelberg (strain SL476): apaH (B4TJ45; by sequence model)
- Salmonella newport (strain SL254): apaH (B4T6L4; by sequence model)
- Salmonella paratyphi A (strain AKU_12601): apaH (B5BL25; by sequence model)
- Salmonella paratyphi A (strain ATCC 9150 / SARB42): apaH (Q5PDE1; by sequence model)
- Salmonella paratyphi B (strain ATCC BAA-1250 / SPB7): apaH (A9MYM2; by sequence model)
- Salmonella paratyphi C (strain RKS4594): apaH (C0Q5E5; by sequence model)
- Salmonella schwarzengrund (strain CVM19633): apaH (B4TWT4; by sequence model)
- Salmonella typhi: apaH (P0A1B2)
- Salmonella typhimurium (strain LT2 / SGSC1412 / ATCC 700720): apaH (P0A1B1)
- Serratia proteamaculans (strain 568): apaH (A8G9N8; by sequence model)
- Shewanella baltica (strain OS155 / ATCC BAA-1091): apaH (A3D186; by sequence model)
- Shewanella baltica (strain OS185): apaH (A6WK57; by sequence model)
- Shewanella baltica (strain OS195): apaH (A9L436; by sequence model)
- Shewanella baltica (strain OS223): apaH (B8EB37; by sequence model)
- Shewanella frigidimarina (strain NCIMB 400): apaH (Q07YJ6; by sequence model)
- Shewanella loihica (strain ATCC BAA-1088 / PV-4): apaH (A3QBA1; by sequence model)
- Shewanella oneidensis (strain ATCC 700550 / JCM 31522 / CIP 106686 / LMG 19005 / NCIMB 14063 / MR-1): apaH (Q8EB91; by sequence model)
- Shewanella putrefaciens (strain CN-32 / ATCC BAA-453): apaH (A4Y433; by sequence model)
- Shewanella sediminis (strain HAW-EB3): apaH (A8FRV0; by sequence model)
- Shewanella sp. (strain ANA-3): apaH (A0L066; by sequence model)
- Shewanella sp. (strain MR-4): apaH (Q0HLT4; by sequence model)
- Shewanella sp. (strain MR-7): apaH (Q0HS04; by sequence model)
- Shewanella sp. (strain W3-18-1): apaH (A1RMV0; by sequence model)
- Shigella boydii serotype 18 (strain CDC 3083-94 / BS512): apaH (B2U257; by sequence model)
- Shigella boydii serotype 4 (strain Sb227): apaH (Q326I4; by sequence model)
- Shigella dysenteriae serotype 1 (strain Sd197): apaH (Q32K45; by sequence model)
- Shigella flexneri: apaH (Q83SQ2; by sequence model)
- Shigella flexneri serotype 5b (strain 8401): apaH (Q0T8E6; by sequence model)
- Shigella sonnei (strain Ss046): apaH (Q3Z5W0; by sequence model)
- Sodalis glossinidius (strain morsitans): apaH (Q2NVX8; by sequence model)
- Streptococcus agalactiae serotype V (strain ATCC BAA-611 / 2603 V/R): SAG1661 (Q8DY32; by similarity)
- Stutzerimonas stutzeri (strain A1501) (Pseudomonas stutzeri): apaH (A4VHH8; by sequence model)
- Teredinibacter turnerae (strain ATCC 39867 / T7901): apaH (C5BPC0; by sequence model)
- Thioalkalivibrio sulfidiphilus (strain HL-EbGR7): apaH (B8GMY8; by sequence model)
- Thiobacillus denitrificans (strain ATCC 25259 / T1): apaH (Q3SMC6; by sequence model)
- Tolumonas auensis (strain DSM 9187 / NBRC 110442 / TA 4): apaH (C4L9L6; by sequence model)
- Ureaplasma parvum serovar 3 (strain ATCC 700970): nadD (Q9PQ21; by similarity)
- Vibrio campbellii (strain ATCC BAA-1116): apaH (A7N0G6; by sequence model)
- Vibrio cholerae serotype O1 (strain ATCC 39315 / El Tor Inaba N16961): apaH (Q9KUS4)
- Vibrio cholerae serotype O1 (strain ATCC 39541 / Classical Ogawa 395 / O395): apaH (A5F8N0; by sequence model)
- Vibrio cholerae serotype O1 (strain M66-2): apaH (C3LRH2; by sequence model)
- Vibrio parahaemolyticus serotype O3:K6 (strain RIMD 2210633): apaH (Q87ST8; by sequence model)
- Vibrio vulnificus (strain CMCP6): apaH (Q8DED0; by sequence model)
- Vibrio vulnificus (strain YJ016): apaH (Q7MP88; by sequence model)
- Wigglesworthia glossinidia brevipalpis: apaH (Q8D3I0; by sequence model)
- Xanthomonas campestris pv. campestris (strain ATCC 33913 / DSM 3586 / NCPPB 528 / LMG 568 / P 25): apaH (Q8PCE5; by sequence model)
- Xanthomonas citri pv. citri (strain 306): apaH (Q8PP27; by sequence model)
- Xanthomonas euvesicatoria pv. vesicatoria (strain 85-10) (Xanthomonas campestris pv. vesicatoria): apaH (Q3BX84; by sequence model)
- Xanthomonas oryzae pv. oryzae (strain KACC10331 / KXO85): apaH (Q5GWB7; by sequence model)
- Xanthomonas oryzae pv. oryzae (strain MAFF 311018): apaH (Q2NZI2; by sequence model)
- Xanthomonas oryzae pv. oryzae (strain PXO99A): apaH (B2SPT1; by sequence model)
- Xylella fastidiosa (strain 9a5c): apaH (Q9PBJ4)
- Xylella fastidiosa (strain M23): apaH (B2I5R6; by sequence model)
- Xylella fastidiosa (strain Temecula1 / ATCC 700964): apaH (Q87C83; by sequence model)
- Yersinia enterocolitica serotype O:8 / biotype 1B (strain NCTC 13174 / 8081): apaH (A1JJF2; by sequence model)
- Yersinia pestis: apaH (Q8ZIK7; by sequence model)
- Yersinia pestis (strain Pestoides F): apaH (A4TQE0; by sequence model)
- Yersinia pestis bv. Antiqua (strain Angola): apaH (A9QZZ2; by sequence model)
- Yersinia pestis bv. Antiqua (strain Antiqua): apaH (Q1C0H7; by sequence model)
- Yersinia pestis bv. Antiqua (strain Nepal516): apaH (Q1CMT4; by sequence model)
- Yersinia pseudotuberculosis serotype I (strain IP32953): apaH (Q66ER0; by sequence model)
- Yersinia pseudotuberculosis serotype IB (strain PB1/+): apaH (B2K485; by sequence model)
- Yersinia pseudotuberculosis serotype O:1b (strain IP 31758): apaH (A7FMC3; by sequence model)
- Yersinia pseudotuberculosis serotype O:3 (strain YPIII): apaH (B1JKY5; by sequence model)

Literature: PMID:6295456, PMID:2986688, PMID:6317672

Enzyme classification: EC 3.6.1.41, bis(5'-nucleosyl)-tetraphosphatase (symmetrical)
Gene Ontology function: GO:0008803 bis(5'-nucleosyl)-tetraphosphatase (symmetrical) activity
Cross-references: EcoCyc 3.6.1.41-RXN; MetaCyc 3.6.1.41-RXN; KEGG R00125
Rhea entry RHEA:24252.
